Organism: Escherichia coli K-12
EC: 4.1.2.13
Copies in the complex: 2

Function
Involved in catalytic activity. Catalyzes the aldol condensation of dihydroxyacetone phosphate (DHAP or glycerone-phosphate) with glyceraldehyde 3- phosphate (G3P) to form fructose 1,6-bisphosphate (FBP) in gluconeogenesis and the reverse reaction in glycolysis.

Reactions catalysed
D-Glyceraldehyde 3-phosphate + Dihydroxyacetone phosphate => Fructose 1,6-bisphosphate
Fructose 1,6-bisphosphate => Dihydroxyacetone phosphate + D-Glyceraldehyde 3-phosphate
Sedoheptulose 1,7-bisphosphate => D-Erythrose 4-phosphate + Glycerone phosphate

Enzyme or complex: fructose bisphosphate aldolase class II (Fructose-bisphosphate aldolase class 2, fbaA, UniProt P0AB71)